EC 6.3.1.20: lipoate-protein ligase (BRENDA) (part 2 of 2)
Reaction: ATP + (R)-lipoate + a [lipoyl-carrier protein]-L-lysine = a [lipoyl-carrier protein]-N6-(lipoyl)lysine + AMP + diphosphate

Source tissue:
- in intraerythrocytic parasites, enzyme catalyzes incorporation of lipoate to mitochondrial proteins; Plasmodium falciparum [Allary 2007]
- transcript levels not influenced by reduced temperature (4°C), high salt (100 mM NaCl) or 72 h treatment with 100 micromolar kinetin, 100 micromolar gibberellic acid or 50 micromolar alpha-naphthalene acetic acid; Oryza sativa [Kang 2007]
- flower (developing, moderate expression, Northern blot); Oryza sativa [Kang 2007]
- leaf; Arabidopsis thaliana [Ewald 2014]
- leaf (northern blot); Oryza sativa [Kang 2007]
- root; Arabidopsis thaliana [Ewald 2014]
- root (less abundant, Northern blot); Oryza sativa [Kang 2007]
- seed (developing seed, increasing level at 3 to 5 days after pollination followed by decreasing for 15 days, Northern blot); Oryza sativa [Kang 2007]

Variants:
- LplA and CTD encoding genes are expressed as fusion proteins in Escherichia coli by omitting the stop codon of lplA and the start codon of ctd. Fusion protein is shown to be catalytically active; Thermoplasma acidophilum [Posner 2009]
- construction of truncated mutants of enzyme PfLipL1, PfLipL1DELTA259-269, PfLipL1DELTA254-274, and PfLipL1D249-279; Plasmodium falciparum [Guerra 2017]
- enzyme null mutant, normal transport of lipoic acid, but severe defect in incorporation and utilization of exogenously supplied lipoic acid and lipoic acid analogues. Strain is highly resistant to selenolipoate; Escherichia coli [Morris 1994]
- establishment of an enzyme-mediated two-step labeling protocol suitable for live-cell labeling: construction of a fusion protein LAP-eDHFR-His6, in which eDHFR bears an N-terminal LAP extension and a C-terminal His-tag for purification. In the first step, substrate 6-[[(1S,2R,4S)-bicyclo[2.2.1]hept-5-ene-2-carbonyl]amino]hexanoic acid is coupled to purified recombinant LAP-eDHFR. After removal of excess norbornene substrate with centrifugal filter devices, the modified protein is successfully labeled with tetrazine-fluorescein; Escherichia coli [Best 2015]
- generation of conditional knockout lplA1 mutants. An anhydrotetracycline (ATc)-inducible transcription system is used to generate transgenic Plasmodium berghei parasites in which the lplA1 gene is conditionally knocked out (LplA1-cKO), phenotype, overview. LplA1-cKO parasites shows severely impaired growth in vivo in the first 8 days of infection, and retarded blood-stage development in vitro, in the absence of ATc. But these parasites resume viability in the late stage of infection and mounted high levels of parasitemia leading to the death of the hosts; Plasmodium berghei [Wang 2017]
- knockout of Plasmodium falciparum LplA1 failed because the protein is essential for growth of parasite; Plasmodium falciparum [Guenther 2009]
- lipB mutant strain, grows well when supplemented with octanoate in place of lipoate; Escherichia coli [Zhao 2003]
- lplA null mutants display no growth defect unless combined with lipA or lipB lipoate synthesis mutations; Escherichia coli [Morris 1995]
- the enzyme is used for a two-step labeling procedure for the attachment of various fluorescent probes to a small peptide sequence (13 amino acids) via enzyme-mediated peptide labeling in combination with palladium-catalyzed Sonogashira cross-coupling, method, overview. 4-Iodophenyl derivatives from a small library can be covalently attached to a lysine residue within a specific 13-amino-acid peptide sequence by Escherichia coli lipoic acid ligase A (LplA). The derivatization with 4-iodophenyl subsequently serves as a reactive handle for bioorthogonal transition metal-catalyzed Sonogashira cross-coupling with alkyne-functionalized fluorophores on both the peptide as well as on the protein level; Escherichia coli [Hauke 2014]
- D122A (D122A mutation results in a marked reduction in the overall, lipoate adenylation, and lipoate transfer reaction activities (0.14, 4, and 4% of those of wild type, respectively)); Escherichia coli [Fujiwara 2010]
- E116A/E312K/L328F (mutations allow a LipB knockout strain to grow on a glucose minimal medium); Escherichia coli [Hermes 2009]
- F15S/T101A/S114I (mutations allow a LipB knockout strain to grow on a glucose minimal medium); Escherichia coli [Hermes 2009]
- F35L/V113I (mutations allow a LipB knockout strain to grow on a glucose minimal medium); Escherichia coli [Hermes 2009]
- G76S (substitution in LplA ligase gene, is identical to slr1 selenolipoate restistance mutation); Escherichia coli [Morris 1995]
- H149A (mutations does not cause a significant reduction in three reaction activities (overall, lipoate adenylation, and lipoate transfer reaction activities), Km value for ATP and lipoic acid increases to 15 and 5.8fold, respectively, relative to those of wild-type); Escherichia coli [Fujiwara 2010]
- K133A (K133A mutation almost completely abolishes the overall reaction activity (0.01% of that of wild type) and causes marked reduction in lipoate adenylation and lipoate transfer activities (0.2 and 2.5% of that of wild type, respectively)); Escherichia coli [Fujiwara 2010]
- N121A (N121A affects only the lipoate adenylation activity and consequently the overall reaction activity (1.4 and 0.19% of those of wild-type, respectively) but retains a significant lipoate transfer activity (24.2%)); Escherichia coli [Fujiwara 2010]
- R140A (12fold increase in Km-value for apoH-protein); Escherichia coli [Fujiwara 2005]
- R58L/H79N (mutations allow a LipB knockout strain to grow on a glucose minimal medium); Escherichia coli [Hermes 2009]
- S221P (mutant with reduced affinity to octanoic acid); Escherichia coli [Hermes 2009]
- S221P (strain FH27, referred as lplA11, mutation allows a LipB knockout strain to grow on a glucose minimal medium); Escherichia coli [Hermes 2009]
- S72A (great increase in Km-value for ATP); Escherichia coli [Fujiwara 2005]
- S72A (mutations does not cause a significant reduction in three reaction activities (overall, lipoate adenylation, and lipoate transfer reaction activities), Km value for ATP and lipoic acid increases to 28 and 2.3fold, respectively, relative to those of wild-type); Escherichia coli [Fujiwara 2010]
- S8T/N63K/F78Y/A110T (mutations allow a LipB knockout strain to grow on a glucose minimal medium); Escherichia coli [Hermes 2009]
- V19L (mutant with reduced affinity to octanoic acid); Escherichia coli [Hermes 2009]
- V19L (strain FH26, referred as lplA10, mutation allows a LipB knockout strain to grow on a glucose minimal medium); Escherichia coli [Hermes 2009]
- W37V (LplAW37V-mediated surface labeling of HEK293T cells with 6-[[(1S,2R,4S)-bicyclo[2.2.1]hept-5-ene-2-carbonyl]amino]hexanoic acid and tetrazine-TAMRA, overview. Necessity of a particular chain length to fit the dimensions of the active site of LplAW37V); Escherichia coli [Best 2015]

Subunits:
- the lipoate-bound PfLipL1DELTA243-279 structure consists of a large N-terminal domain (NTD, residues 21-276), a linker region lacking defined secondary structure (residues 277-289), and a small C-terminal domain (CTD, residues 290-370). The NTD contains two beta-sheets, a large mixed beta-sheet made up of seven beta-strands (beta1, beta2, beta6, beta7, beta8, beta9, and beta10) and a small mixed-sheet made up of three strands (beta3, beta4, and beta5). There are six alpha-helical elements surrounding the beta-sheets (alpha16). The CTD consists of one anti-parallel beta-sheet made up of three strands (beta11, beta12, and beta13) and three alpha-helices (alpha7, alpha8, and alpha9). The two monomers in the asymmetric unit of similar conformations; Plasmodium falciparum [Guerra 2017]
- x * 30000, SDS-PAGE; Arabidopsis thaliana [Ewald 2014]
- x * 38000, calculated; Escherichia coli [Morris 1994]
- x * 40000, SDS-PAGE; Streptomyces coelicolor [Cao 2015]
- x * 47000, SDS-PAGE, both LPL-A and LPL-B; Escherichia coli [Brookfield 1991]
- heterodimer (1 * 27200 + 1 * 16000, SDS-PAGE); Thermococcus kodakarensis [Jin 2022]
- heterodimer (1 * 28300 + 1 * 10800, calculated from amino acid sequence); Thermococcus kodakarensis [Jin 2022]
- heterodimer (1 * 30800 + 1 * 11200, LplA-LplB complex, gel filtration); Thermoplasma acidophilum [Christensen 2009]
- monomer (1 * 38000, SDS-PAGE); Escherichia coli [Green 1995]

Molecular weight:
- 11000 Da (SDS-PAGE, molecular weight of HisCTD fusion protein); Thermoplasma acidophilum [Posner 2009]
- 11200 Da (1 * 30800 + 1 * 11200, LplA-LplB complex, gel filtration); Thermoplasma acidophilum [Christensen 2009]
- 30000 Da (x * 30000, SDS-PAGE); Arabidopsis thaliana [Ewald 2014]
- 30800 Da (1 * 30800 + 1 * 11200, LplA-LplB complex, gel filtration); Thermoplasma acidophilum [Christensen 2009]
- 32000 Da (SDS-PAGE, molecular weight of HisLplA fusion protein); Thermoplasma acidophilum [Posner 2009]
- 38000 Da (1 * 38000, SDS-PAGE); Escherichia coli [Green 1995]
- 38000 Da (x * 38000, calculated); Escherichia coli [Morris 1994]
- 38500 Da (gel filtration); Thermococcus kodakarensis [Jin 2022]
- 39100 Da (calculated from amino acid sequence); Thermococcus kodakarensis [Jin 2022]
- 40000 Da (x * 40000, SDS-PAGE); Streptomyces coelicolor [Cao 2015]
- 41100 Da (LplA-LplB complex, gel filtration); Thermoplasma acidophilum [Christensen 2009]
- 41700 Da (gel filtration); Escherichia coli [Green 1995]
- 45000 Da (SDS-PAGE); Plasmodium falciparum, Plasmodium berghei [Guenther 2009]
- 47000 Da (x * 47000, SDS-PAGE, both LPL-A and LPL-B); Escherichia coli [Brookfield 1991]

pH optimum:
- 6.8; Escherichia coli [Green 1995]
- 7 (assay at); Chlamydia trachomatis, Escherichia coli [Ramaswamy 2010, Fujiwara 2010]
- 7.5 (assay at); Plasmodium falciparum [Guerra 2017]

pH range:
- 5.5-8 (more than 70% of maximum activity within this range); Escherichia coli [Green 1995]

Temperature optimum:
- assay at; Escherichia coli [Fujiwara 2010]
- 25 °C (assay at); Thermoplasma acidophilum [Posner 2009]
- 30 °C (assay at); Escherichia coli [Best 2015]
- 37 °C (assay at); Chlamydia trachomatis, Plasmodium falciparum [Ramaswamy 2010, Guerra 2017]

pI:
- 5.8 (isoelectric focusing); Escherichia coli [Green 1995]
- 6 (calculated); Escherichia coli [Green 1995]

Storage:
- -20°C, stable for several months; Escherichia coli [Green 1995]
- 4°C, slow oxidation to an inactive form containing at least one intramolecular disulfide bond, reactivation by reducing agent; Escherichia coli [Green 1995]

Oxidation stability:
- slow oxidation to an inactive form containing at least one intramolecular disulfide bond, reactivation by reducing agent; Escherichia coli [Green 1995]

Crystal structure:
- alone and in complex with lipoic acid; Escherichia coli [Fujiwara 2005]
- as apo form, in complex with ATP, and as lipoyl-AMP-complex. Lipoyl-AMP is bound deeply in the bifurcated pocket and adopts a U-shaped conformation; Thermoplasma acidophilum [Kim do 2005]
- purified recombinant lipoyl-PfLipL1D243-279 complex, mixing of 0.001 ml of 5 mg/ml protein, 1.2 mol equiv of lipoate, and excess ATP with 0.001 ml of reservoir solution containing 100 mM HEPES, pH 7.0, 1.5 M (NH4)2SO4, and 20% ethylene glycol, 20°C, method optimization, X-ray diffraction structure determination and analysis at 2.32 A resolution; Plasmodium falciparum [Guerra 2017]
- structural comparison of lipoate-protein ligase with cysteine/lysine dyad acyltransferase LipB shows conserved structural and sequence active-site features, but 4-phosphopantheine-bound octanoic acid recognition is a specific property of cysteine/lysine dyad acyltransferase; Mycobacterium tuberculosis [Ma 2006]

Cloning:
- expressed in an Escherichia coli ligase-deficient strain QC146; Streptomyces coelicolor [Cao 2015]
- expressed in Escherichia coli; Thermoplasma acidophilum, Chlamydia trachomatis [Christensen 2009, Ramaswamy 2010]
- expressed in Escherichia coli as a His-tagged fusion protein; Thermoplasma acidophilum [Posner 2009]
- expressed in Escherichia coli BL21-CodonPlus(DE3)-RIL cells; Thermococcus kodakarensis [Jin 2022]
- expressed in Pichia pastoris strain GS115 and in Escherichia coli strain QC146; Saccharomyces cerevisiae [Hermes 2013]
- expressed in the lipoylation-deficient Escherichia coli mutant TM137 and in Nicotiana tabacum protoplasts; Arabidopsis thaliana [Ewald 2014]
- from cDNA library in pTrcHis2A for expression and functional complementation in Escherichia coli strain TM137 (lplA/lipB null mutant of strain JK1); Oryza sativa [Kang 2007]
- in Escherichia coli; Escherichia coli [Hermes 2009]
- recombinant expression of truncated enzyme mutants from plasmid pMALcHT, encoding a maltose-binding protein (MBP) followed by a linker region composed of a tobacco etch virus (TEV) protease cut site and a six histidine affinity tag, in Escherichia coli strain BL21-Star (DE3), recombinnat expression of wild-type and truncated mutant enzymes in lipoylation-deficient Escherichia coli strain JEG3. Structure comparisons, overview; Plasmodium falciparum [Guerra 2017]
- recombinant expression of wild-type enzyme and enzyme mutant LplAW37V; Escherichia coli [Best 2015]

Purification:
- both LPL-A and LPL-B, partial; Escherichia coli [Brookfield 1991]
- Ni-NTA column chromatography; Saccharomyces cerevisiae [Hermes 2013]
- Ni-NTA column chromatography, ammonium sulfate precipitation gel filtration; Escherichia coli [Hermes 2009]
- Ni2+-NTA-agarose resin column chromatography and POROS HQ 20 column chromatography; Thermoplasma acidophilum [Christensen 2009]
- recombinant His-tagged truncated mutant enzymes from Escherichia coli strain BL21-Star (DE3) by nickel affinity chromatography, MBP tag cleavage by TEV protease, cation exchange chromatography, and gel filtration; Plasmodium falciparum [Guerra 2017]
- ResourceQ column chromatography and Superdex 200 gel filtration; Thermococcus kodakarensis [Jin 2022]
- using His-tag affinity purification; Thermoplasma acidophilum [Posner 2009]

Renaturation:
- reactivation of inactive form containing at least one intramolecular disulfide bond, or of enzyme inactivated by substrate-analogues, by reducing agent; Escherichia coli [Green 1995]

Application:
- synthesis (enzyme-mediated two-step labeling protocol suitable for live-cell labeling using lipoic acid ligase with norbornene substrates and subsequent inverse-electron demand Diels-Alder reaction); Escherichia coli [Best 2015]
- synthesis (the enzyme can be used for a two-step labeling strategy that combines high selectivity of enzyme-mediated labeling with the chemoselectivity of palladium-catalyzed Sonogashira cross-coupling, overview); Escherichia coli [Hauke 2014]

Names used:
- CTD; Thermoplasma acidophilum [Posner 2009]
- LIP3; Saccharomyces cerevisiae [Hermes 2013]
- LipB; Mycobacterium tuberculosis [Billones 2013]
- LipL1; Plasmodium falciparum [Guerra 2017]
- lipoate ligase; Escherichia coli, Thermoplasma acidophilum, Streptomyces coelicolor [Hermes 2009, Christensen 2009, Cao 2015]
- lipoate protein ligase; Saccharomyces cerevisiae [Hermes 2013]
- lipoate protein ligase B; Mycobacterium tuberculosis [Billones 2013]
- lipoate-bound lipoate ligase 1; Plasmodium falciparum [Guerra 2017]
- lipoate-protein ligase; Escherichia coli [Hermes 2009]
- lipoate-protein ligase A; Oryza sativa, Escherichia coli, Thermoplasma acidophilum [Kang 2007, Fujiwara 2008]
- lipoic acid ligase; Escherichia coli, Chlamydia trachomatis, Plasmodium berghei [Puthenveetil 2009, Ramaswamy 2010, Hauke 2014, Best 2015, Wang 2017]
- lipoic acid ligase A; Escherichia coli [Hauke 2014]
- lipoic acid protein ligase; Plasmodium falciparum, Plasmodium berghei [Guenther 2009]
- lipoic acid protein ligase A1; Plasmodium falciparum, Plasmodium berghei [Guenther 2009]
- lipoyl ligase; Thermoplasma acidophilum [Christensen 2009]
- lipoyl-protein ligase A; Oryza sativa [Kang 2007]
- LPL; Thermococcus kodakarensis [Jin 2022]
- LPLA; Escherichia coli, Thermoplasma acidophilum, Streptomyces coelicolor, Arabidopsis thaliana [Zhao 2003, Fujiwara 2008, Posner 2009, Puthenveetil 2009, Hermes 2009, Christensen 2009, Fujiwara 2010, Cao 2015, Ewald 2014, Hauke 2014]
- LPLA (subunit); Thermococcus kodakarensis [Jin 2022]
- LplA-LplB complex; Thermoplasma acidophilum [Christensen 2009]
- LplA1; Plasmodium falciparum, Plasmodium berghei [Guenther 2009, Wang 2017]
- LplA1Ct; Chlamydia trachomatis [Ramaswamy 2010]
- Lpla2; Plasmodium falciparum, Plasmodium berghei [Guenther 2009, Wang 2017]
- LplB; Thermoplasma acidophilum [Christensen 2009]
- LplJ (subunit); Thermococcus kodakarensis [Jin 2022]
- Oryza s. lipoate-protein ligase A; Oryza sativa [Kang 2007]
- OsLPLA (on chromosome 8 of Oryza sativa); Oryza sativa [Kang 2007]
- PfLipL1; Plasmodium falciparum [Guerra 2017]
- TK1234 (gene name, subunit); Thermococcus kodakarensis [Jin 2022]
- TK1908 (gene name, subunit); Thermococcus kodakarensis [Jin 2022]

References:
[Zhao 2003] Zhao, X.; Miller, J.R.; Jiang, Y.; Marletta, M.A.; Cronan, J.E. Assembly of the covalent linkage between lipoic acid and its cognate enzymes (2003), Chem. Biol., 10, 1293-1302.
[Green 1995] Green, D.E.; Morris, T.W.; Green, J.; Cronan, J.E., Jr.; Guest, J.R. Purification and properties of the lipoate protein ligase of Escherichia coli (1995), Biochem. J., 309, 853-862.
[Brookfield 1991] Brookfield, D.E.; Green, J.; Ali, S.T.; Machado, R.S.; Guest, J.R. Evidence for two protein-lipoylation activities in Escherichia coli (1991), FEBS Lett., 295, 13-16.
[Morris 1995] Morris, T.W.; Reed, K.E.; Cronan, J.E., Jr. Lipoic acid metabolism in Escherichia coli: the lplA and lipB genes define redundant pathways for ligation of lipoyl groups to apoprotein (1995), J. Bacteriol., 177, 1-10.
[Morris 1994] Morris, T.W.; Reed, K.E.; Cronan, J.E., Jr. Identification of the gene encoding lipoate-protein ligase A of Escherichia coli. Molecular cloning and characterization of the lplA gene and gene product (1994), J. Biol. Chem., 269, 16091-16100.
[Fujiwara 2005] Fujiwara, K.; Toma, S.; Okamura-Ikeda, K.; Motokawa, Y.; Nakagawa, A.; Taniguchi, H. Crystal structure of lipoate-protein ligase A from Escherichia coli. Determination of the lipoic acid-binding site (2005), J. Biol. Chem., 280, 33645-33651.
[Kim do 2005] Kim do, J.; Kim, K.H.; Lee, H.H.; Lee, S.J.; Ha, J.Y.; Yoon, H.J.; Suh, S.W. Crystal structure of lipoate-protein ligase A bound with the activated intermediate: insights into interaction with lipoyl domains (2005), J. Biol. Chem., 280, 38081-38089.
[Allary 2007] Allary, M.; Lu, J.Z.; Zhu, L.; Prigge, S.T. Scavenging of the cofactor lipoate is essential for the survival of the malaria parasite Plasmodium falciparum (2007), Mol. Microbiol., 63, 1331-1344.
[Ma 2006] Ma, Q.; Zhao, X.; Nasser Eddine, A.; Geerlof, A.; Li, X.; Cronan, J.E.; Kaufmann, S.H.; Wilmanns, M. The Mycobacterium tuberculosis LipB enzyme functions as a cysteine/lysine dyad acyltransferase (2006), Proc. Natl. Acad. Sci. USA, 103, 8662-8667.
[Kang 2007] Kang, S.G.; Jeong, H.K.; Lee, E.; Natarajan, S. Characterization of a lipoate-protein ligase A gene of rice (Oryza sativa L.) (2007), Gene, 393, 53-61.
[Fujiwara 2008] Fujiwara, K.; Hosaka, H.; Nakagawa, A.; Motokawa, Y. Lipoate-protein ligase A: Structure and function (2008), Oxid. Stress Dis., 24, 217-233.
[Posner 2009] Posner, M.G.; Upadhyay, A.; Bagby, S.; Hough, D.W.; Danson, M.J. A unique lipoylation system in the Archaea. Lipoylation in Thermoplasma acidophilum requires two proteins (2009), FEBS J., 276, 4012-4022.
[Puthenveetil 2009] Puthenveetil, S.; Liu, D.S.; White, K.A.; Thompson, S.; Ting, A.Y. Yeast display evolution of a kinetically efficient 13-amino acid substrate for lipoic acid ligase (2009), J. Am. Chem. Soc., 131, 16430-16438.
[Hermes 2009] Hermes, F.A.; Cronan, J.E. Scavenging of cytosolic octanoic acid by mutant LplA lipoate ligases allows growth of Escherichia coli strains lacking the LipB octanoyltransferase of lipoic acid synthesis (2009), J. Bacteriol., 191, 6796-6803.
[Christensen 2009] Christensen, Q.H.; Cronan, J.E. The Thermoplasma acidophilum LplA-LplB complex defines a new class of bipartite lipoate-protein ligases (2009), J. Biol. Chem., 284, 21317-21326.
[Guenther 2009] Guenther, S.; Matuschewski, K.; Mueller, S. Knockout studies reveal an important role of Plasmodium lipoic acid protein ligase A1 for asexual blood stage parasite survival (2009), PLoS ONE, 4, e5510.
[Ramaswamy 2010] Ramaswamy, A.V.; Maurelli, A.T. Chlamydia trachomatis serovar L2 can utilize exogenous lipoic acid through the action of the lipoic acid ligase LplA1 (2010), J. Bacteriol., 192, 6172-6181.
[Fujiwara 2010] Fujiwara, K.; Maita, N.; Hosaka, H.; Okamura-Ikeda, K.; Nakagawa, A.; Taniguchi, H. Global conformational change associated with the two-step reaction catalyzed by Escherichia coli lipoate-protein ligase A (2010), J. Biol. Chem., 285, 9971-9980.
[Cao 2015] Cao, X.; Cronan, J.E. The Streptomyces coelicolor lipoate-protein ligase is a circularly permuted version of the Escherichia coli enzyme composed of discrete interacting domains (2015), J. Biol. Chem., 290, 7280-7290.
[Billones 2013] Billones, J.; Carrillo, M.; Organo, V.; MacAlino, S.; Emnacen, I.; Sy, J. Virtual screening against Mycobacterium tuberculosis lipoate protein ligase B (MtbLipB) and in Silico ADMET evaluation of top hits (2013), Orient. J. Chem., 29, 1457-1468.
[Ewald 2014] Ewald, R.; Hoffmann, C.; Florian, A.; Neuhaus, E.; Fernie, A.R.; Bauwe, H. Lipoate-protein ligase and octanoyltransferase are essential for protein lipoylation in mitochondria of Arabidopsis (2014), Plant Physiol., 165, 978-990.
[Hermes 2013] Hermes, F.A.; Cronan, J.E. The role of the Saccharomyces cerevisiae lipoate protein ligase homologue, Lip3, in lipoic acid synthesis (2013), Yeast, 30, 415-427.
[Hauke 2014] Hauke, S.; Best, M.; Schmidt, T.T.; Baalmann, M.; Krause, A.; Wombacher, R. Two-step protein labeling utilizing lipoic acid ligase and Sonogashira cross-coupling (2014), Bioconjug. Chem., 25, 1632-1637 .
[Best 2015] Best, M.; Degen, A.; Baalmann, M.; Schmidt, T.T.; Wombacher, R. Two-step protein labeling by using lipoic acid ligase with norbornene substrates and subsequent inverse-electron demand Diels-Alder reaction (2015), ChemBioChem, 16, 1158-1162 .
[Wang 2017] Wang, M.; Wang, Q.; Gao, X.; Su, Z. Conditional knock-out of lipoic acid protein ligase 1 reveals redundancy pathway for lipoic acid metabolism in Plasmodium berghei malaria parasite (2017), Parasit. Vectors, 10, 315 .
[Guerra 2017] Guerra, A.; Afanador, G.; Prigge, S. Crystal structure of lipoate-bound lipoate ligase 1, LipL1, from Plasmodium falciparum (2017), Proteins, 85, 1777-1783 .
[Jin 2022] Jin, J.Q.; Sato, T.; Hachisuka, S.I.; Atomi, H. A lipoate-protein ligase is required for de novo lipoyl-protein biosynthesis in the hyperthermophilic archaeon Thermococcus kodakarensis (2022), Appl. Environ. Microbiol., 88, e0064422.